Regulon: CadR-PbrR regulon
Species: Erythrobacter litoralis HTCC2594
Database: RegPrecise 3
Biological process: Lead resistance; Cadmium resistance
Effector: Lead ion, (Pb2+); Cadmium, ion (Cd2+)
Regulator family: MerR
Regulator locus tag: ELI_04465
Regulog: CadR-PbrR - Sphingomonadales
Regulator type: Transcription factor
Regulation mode: activator
Size: 2 genes in 1 operons
Method: comparative genomics reconstruction; positions are relative to the first gene's start codon

Regulated operons:
- czcD-pbrT. Site: ATCCTCCAGTAACTGGAGATT at -37 (score 5.7). Genes: czcD (ELI_04460): Co/Zn/Cd efflux protein; pbrT (ELI_04455): Pb(II) uptake protein, ILT family.
